# caspase-1
EC 3.4.22.36
Class: Hydrolases > Acting on peptide bonds (peptidases) > Cysteine endopeptidases
Also called: interleukin 1beta-converting enzyme; protease VII; protease A; interleukin 1beta precursor proteinase; interleukin 1 converting enzyme; interleukin 1beta-converting endopeptidase; interleukin-1beta convertase; interleukin-1beta converting enzyme; interleukin-1beta precursor proteinase; prointerleukin 1beta protease; precursor interleukin-1beta converting enzyme; pro-interleukin 1beta proteinase; ICE

## Reaction
Strict requirement for an Asp residue at position P1 and has a preferred cleavage sequence of Tyr-Val-Ala-Asp!

## Comment
From mammalian monocytes. This enzyme is part of the family of inflammatory caspases, which also includes caspase-4 (EC 3.4.22.57) and caspase-5 (EC 3.4.22.58) in humans and caspase-11 (EC 3.4.22.64), caspase-12, caspase-13 and caspase-14 in mice. Contains a caspase-recruitment domain (CARD) in its N-terminal prodomain, which plays a role in procaspase activation [6,7]. Cleaves pro-interleukin-1beta (pro-IL-1beta) to form mature IL-1beta, a potent mediator of inflammation. Also activates the proinflammatory cytokine, IL-18, which is also known as interferon-gamma-inducing factor [6]. Inhibited by Ac-Tyr-Val-Ala-Asp-CHO. Caspase-11 plays a critical role in the activation of caspase-1 in mice, whereas caspase-4 enhances its activation in humans [7]. Belongs in peptidase family C14.

## Orthologs
caspase 1 (CASP1, K01370): human CASP1

## History
EC 3.4.22.36 created 1993, modified 1997, modified 2007

## References
Howard AD et al. IL-1-converting enzyme requires aspartic acid residues for processing of the IL-1 beta precursor at two distinct sites and does not cleave 31-kDa IL-1 alpha. J Immunol 147:2964-9 (1991) PMID:1919001
Thornberry NA et al. A novel heterodimeric cysteine protease is required for interleukin-1 beta processing in monocytes. Nature 356:768-74 (1992) PMID:1574116
Thornberry NA. Interleukin-1 beta converting enzyme. Methods Enzymol 244:615-31 (1994) PMID:7845238
Alnemri ES et al. Human ICE/CED-3 protease nomenclature. Cell 87:171 (1996) PMID:8861900
Margolin N et al. Substrate and inhibitor specificity of interleukin-1 beta-converting enzyme and related caspases. J Biol Chem 272:7223-8 (1997) PMID:9054418
Martinon F and Tschopp J. Inflammatory caspases: linking an intracellular innate immune system to autoinflammatory diseases. Cell 117:561-74 (2004) PMID:15163405
Chang HY and Yang X. Proteases for cell suicide: functions and regulation of caspases. Microbiol Mol Biol Rev 64:821-46 (2000) PMID:11104820
